Benzoate degradation in Escherichia coli SE15
Subsystem of iECSF_1327, a genome-scale metabolic model of Escherichia coli SE15. It holds 1 reaction and 1 gene.

reaction | equation | compartment | EC | gene rule | PMID
3-oxoadipyl-CoA thiolase | CoA + 3-Oxoadipyl-CoA => Acetyl-CoA + Succinyl-CoA | cytosol | 2.3.1.16, 2.3.1.174 | ECSF_2659 | -